Pathway figure: Importance of T, NK, CAR T and CAR NK Cell Metabolic Fitness for Effective Anti-Cancer Therapy: A Continuous Learning Process Allowing the Optimization of T, NK and CAR-Based Anti-Cancer Therapies
Paper: Importance of T, NK, CAR T and CAR NK Cell Metabolic Fitness for Effective Anti-Cancer Therapy: A Continuous Learning Process Allowing the Optimization of T, NK and CAR-Based Anti-Cancer Therapies. Adrien Krug, et al. Cancers (Basel). 2022 Jan;14(1):183. PMC8782435, F1

Caption: T cell metabolism in the tumor microenvironment. Naïve T cells rely mainly on oxidative metabolism. Following activation with an antigen, T cells switch to a glycolytic metabolism by activation of the mTOR pathway. This metabolic program supports effector T cell functions. If antigen stimulation persists long term, such as in the tumor environment, inhibitory receptors such as PD1 and CTLA4 can rewire T cell metabolism by reducing glycolysis and glutaminolysis, which weakens effector functions. Other factors in the TME contributing to the exhausted state of T cells include low levels of oxygen, low levels of tryptophan metabolized into kynurenine by IDO, low levels of arginine, high levels of lactate and resulting acidification and strong competition of T cells with cancer cells for glucose and glutamine. PD1: Programmed cell death 1; CTLA4: cytotoxic T-lymphocyte-associated protein 4; ASCT2: ASC amino-acid transporter 2; GLUT1: glucose transporter 1; OAA: Oxaloacetate; α-KG: α-Ketoglutarate; AMPK: Adenosine monophosphate kiinase; LDH: Lactate dehydrogenase; TME: Tumor microenvironment; Akt: Protein kinase B; mTOR: mammalian target of rapamycin; ATP: Adenosine triphosphate; ROS: Reactive oxygen species; PI3K: Phosphoinositide 3-kinase; IDO: Indoleamine-pyrrole 2,3-dioxygenase; ETC: Electron transport chain; TCA: Tricarboxylic acid; CoA: Coenzyme A. Figure generated with Biorender.com (accessed on 15 November 2021).
